Organism: Homo sapiens
Category: Metabolic

Summary:
Calcium ascorbate is a drug that is not metabolized by the human body as determined by current research and biotransformer analysis. Calcium ascorbate passes through the liver and is then excreted from the body mainly through the kidney.

Proteins:
Solute carrier organic anion transporter family member 1B1 (SLCO1B1, Q9Y6L6)

Compounds and other labels in the diagram:
Calcium; Liver

References:
PMID 29126136

Pathway: Calcium ascorbate Drug Metabolism (PW132276)